Organism: Homo sapiens

Ligands in cell-cell communication lists:
- Calcium: listed by MEBOCOST; metabolite channel
- [this receptor] (Gap junction alpha-10 protein): listed by NeuronChatDB; Gap junction protein
- Octanol: listed by MetaLinksDB; metabolite inhibition

Receptor: GJA10
Protein name: Gap junction alpha-10 protein